# The YedE/YeeE (YedE/YeeE) Family (TC 9.B.102)

Transporter Classification Database family. Class 9: Incompletely Characterized Transport Systems; subclass 9.B: Putative transport proteins. 46 transport systems.

9.B.102.1.1  YedE; 401aas; 10 TMSs (Gristwood et al., 2011). Evidence suggests it may play a role in selenium transport (Lin et al. 2015).
  Example: YedE of E. coli (P31064) [Proteobacteria]
  Substrates: selenium atom
  Protein: yedE (P31064) - Probable transporter YedE - Escherichia coli (strain K12) - 10 TMS - Cell inner membrane / Multi-pass membrane protein
  PMIDs: 8371104, 9097040, 9278503, 16738553, 15919996
  Pfam: PF04143

9.B.102.1.2  YeeE/UPF0394 family; DUF395 (352aas; 9 or 10 TMSs)
  Example: YeeE of E. coli (P33015) [Bacteria]
  Protein: tsuA (P33015) - Thiosulfate transporter TsuA - Escherichia coli (strain K12) - 9 TMS - Cell inner membrane / Multi-pass membrane protein
  PMIDs: 9097040, 9278503, 16738553, 15919996
  Pfam: PF04143

9.B.102.1.3  Uncharacterized protein of 363 aas and 10 TMSs (Cluster 2).
  Example: UP of Dictyostelium discoideum [Slime molds]
  Protein: DDB_G0283991 (Q54QE2) - Putative uncharacterized protein - Dictyostelium discoideum (Slime mold) - 10 TMS

9.B.102.1.4  Putative permease of 228 aas and 6 TMSs (Cluster 3).
  Example: PP of Clostridium tetani [Firmicutes]
  Protein: Q898P7 - Putative permease protein - Clostridium tetani (strain Massachusetts / E88) - 6 TMS

9.B.102.1.5  Uncharacterized protein of 371 aas and 10 TMSs (Cluster 4).
  Example: UP of Geobacter metallireducens [Proteobacteria]
  Protein: Q39Q12 - Uncharacterized protein - Geobacter metallireducens (strain GS-15 / ATCC 53774 / DSM 7210) - 9 TMS

9.B.102.1.6  Uncharacterized protein of 402 aas (cluster 5)
  Example: UP of Halorubrum lacusprofundi [Euryarchaea]
  Protein: B9LNB4 - Uncharacterized protein - Halorubrum lacusprofundi (strain ATCC 49239 / DSM 5036 / JCM 8891 / ACAM 34) - 9 TMS

9.B.102.1.7  YeeE homologue of 172 aas.
  Example: YeeE homologue of Methanosaeta harundinacea [Archaea]
  Protein: G7WKF9 - YeeE/YedE family lipoprotein - Methanosaeta harundinacea (strain 6Ac) - 4 TMS

9.B.102.1.8  YeeE homologue of 398 aas and 10 TMSs.
  Example: YeeE homologue of Desulfonatonospira thiodismutans [Archaea]
  Protein: D6ST26 - Putative uncharacterized protein - Desulfonatronospira thiodismutans ASO3-1 - 10 TMS

9.B.102.1.9  YeeE homologue of 422 aas and 11 TMSs.
  Example: YeeE homologue of Thermoplasma acidophilum [Euryarchaea]
  Protein: Q9HKX6 - Conserved hypothetical membrane protein - Thermoplasma acidophilum (strain ATCC 25905 / DSM 1728 / JCM 9062 / NBRC 15155 / AMRC-C165) - 11 TMS

9.B.102.1.10  YeeE homologue of 409 aas
  Example: YeeE homologue of Sulfolobus solfataricus [Crenarchaea]
  Protein: Q97UD1 - Putative uncharacterized protein - Sulfolobus solfataricus (strain ATCC 35092 / DSM 1617 / JCM 11322 / P2) - 9 TMS

9.B.102.1.11  YeeE homologue of 329 aas and 10 TMSs
  Example: YeeE homologue of Metarhizobium anisopliae [Fungi]
  Protein: MAA_06341 (E9F2E3) - YeeE/YedE family protein - Metarhizium anisopliae (strain ARSEF 23 / ATCC MYA-3075) - 10 TMS

9.B.102.1.12  YeeE/YedE protein with 9 TMSs and a C-terminal SirA/YedF/YeeD/YvrY domain of about 100 aas. The hydrophilic SirA α/β sandwich domain has been suggested to be involved in surface attachement and biofilm formation in enteric bacteria (Teplitski et al. 2006; Salazar et al. 2013). However, SirA/TusA/YhhP proteins bind FMN, catalyze sulfur transfer, and are important for sulfur oxidation, tRNA thiomodification and molybdenum cofactor biosynthesis (Dahl et al. 2013; Lee et al. 2013; Higgins et al. 2015) Homologues have been shown to bind sulfur via a cysteyl residue, and growth on sullfide in sufur oxidation bacteria requires such a homologue (Stockdreher et al. 2014). Genes encoding homologues of YeeD are often found sandwiched in between the two genes encoding half sized YeeE homologues of 4 or 5 TMSs.
  Example: YeeE homologue of Corynebacterium efficiens [Actinobacteria]
  Substrates: polysulfur
  Protein: Q8FLY1 - Uncharacterized protein - Corynebacterium efficiens (strain DSM 44549 / YS-314 / AJ 12310 / JCM 11189 / NBRC 100395) - 9 TMS

9.B.102.1.13  Uncharacterized YeeE homologue of 305 aas
  Example: YeeE homologue of Turneriella parva [Spirochaetes]
  Protein: I4B9X0 - Uncharacterized protein - Turneriella parva (strain ATCC BAA-1111 / DSM 21527 / NCTC 11395 / H) - 9 TMS

9.B.102.1.14  YedE homologue of 349 aas and 10 TMSs
  Example: YedE of Treponema pedis [Spirochaetes]
  Protein: S5ZLG8 - Uncharacterized protein - Treponema pedis str. T A4 - 10 TMS

9.B.102.1.15  YeeE homologue of 425 aas and 10 TMSs
  Example: YeeE homologue of Erysipelothrix rhusiopathiae
  Protein: F5WRH9 - YeeE/YedE family integral membrane protein - Erysipelothrix rhusiopathiae (strain Fujisawa) - 10 TMS

9.B.102.1.16  Uncharacterized protein of 333 aas and 9 TMSs
  Example: UP of Pseudothermotoga thermarum
  Protein: F7YYJ6 - Uncharacterized protein - Pseudothermotoga thermarum DSM 5069 - 9 TMS

9.B.102.1.17  Uncharacterized protein of 360 aas and 10 TMSs
  Example: UP of Pyrobaculum oguniense
  Protein: H6QCF1 - Uncharacterized protein - Pyrobaculum oguniense (strain DSM 13380 / JCM 10595 / TE7) - 10 TMS

9.B.102.1.18  Uncharacterized protein of 167 aas and 4 TMSs
  Example: UP of Caldithrix abyssi
  Protein: H1XYZ1 - Putative uncharacterized protein - Caldithrix abyssi DSM 13497 - 4 TMS

9.B.102.1.19  YeeE homologue of 187 aas and 5 TMSs
  Example: YeeE of Pedobacter heparinus
  Protein: C6Y2I5 - Uncharacterized protein - Pedobacter heparinus (strain ATCC 13125 / DSM 2366 / NCIB 9290) - 5 TMS

9.B.102.1.20  YeeE homologue of 157 aas and 4 TMSs
  Example: YeeE homologue of Methanocaldococcus fervens (Methanococcus fervens)
  Protein: C7P7E2 - Uncharacterized protein - Methanocaldococcus fervens (strain DSM 4213 / JCM 157852 / AG86) - 4 TMS

9.B.102.1.21  Uncharacterized protein of 285 aas and 8 TMSs.
  Example: UP of Photobacterium profundum
  Protein: Q6LIW2 - Uncharacterized protein - Photobacterium profundum (strain SS9) - 8 TMS

9.B.102.1.22  Uncharacteerized protein of 458 aas and 10 TMSs
  Example: UP of Thermoplasmatales archaeon I-plasma
  Protein: T0MT85 - Uncharacterized protein - Thermoplasmatales archaeon I-plasma - 10 TMS

9.B.102.2.1  Putative MFS permease (384aa; 10-12 TMSs)
  Example: Putative MFS permease of Thiomonas sp 3As (D6CN48) [Bacteria]
  Protein: D6CN48 - Putative Permease of the major facilitator superfamily - Thiomonas sp. (strain 3As) - 10 TMS
  PMIDs: 20195515
  Pfam: PF04143

9.B.102.2.2  YeeE homologue of 375 aas and 9 TMSs.
  Example: YeeE homologue of Bordetella avium [Proteobacteria]
  Protein: Q2L0R4 - Putative membrane protein - Bordetella avium (strain 197N) - 9 TMS

9.B.102.2.3  YeeE homologue of 396 aas and 10 TMSs
  Example: YeeE of Variovorax paradoxus
  Protein: E6V6W6 - Uncharacterized protein - Variovorax paradoxus (strain EPS) - 10 TMS

9.B.102.2.4  Uncharacterized protein of 403 aas and 12 TMSs
  Example: UP of Thalassospira profundimaris
  Protein: K2M2W7 - Uncharacterized protein - Thalassospira profundimaris WP0211 - 12 TMS

9.B.102.2.5  YeeE homologue of 122 aas and 4 TMSs
  Example: YeeE of Candidatus Entotheonella sp. TSY2
  Protein: W4LLS5 - Uncharacterized protein - Candidatus Entotheonella sp. TSY2 - 4 TMS

9.B.102.3.1  SoxT, a putative permease encoded in an operon (soxSRT) concerned with the oxidation of both thiosulfate and tetrathionate (Lahiri et al., 2006). The putative transprter is 362aas in length with 10 putative TMSs in an apparent 2+2+2+2+2 arrangement. SoxT has been modeled after LacY with predictions of substrate binding (Bagchi 2013).
  Example: SoxT of Pseudoaminobacter salicylatoxidans (Q5ZQN6) [Bacteria]
  Protein: Q5ZQN6 - SoxT protein - Pseudaminobacter salicylatoxidans - 9 TMS
  PMIDs: 10894738
  Pfam: PF04143

9.B.102.3.2  Uncharacterized protein of 423 aas and 9 TMSs (Cluster 1).
  Example: UP of Alkalilimnicola ehrlichei [Proteobacteria]
  Protein: Q0A824 - Putative uncharacterized protein - Alkalilimnicola ehrlichei (strain MLHE-1) - 9 TMS

9.B.102.3.3  Membrane protein of 371 aas and 9 TMSs
  Example: Membrane protein of Ramlibacter tataouinensis [Proteobacteria]
  Protein: F5Y3J8 - Candidate membrane protein - Ramlibacter tataouinensis (strain ATCC BAA-407 / DSM 14655 / LMG 21543 / TTB310) - 7 TMS

9.B.102.3.4  Uncharacterized protein of 383 aas and 9 TMSs
  Example: UP of Aurantimonas manganoxydans
  Protein: Q1YN60 - Conserved hypothetical membrane protein - Aurantimonas manganoxydans (strain ATCC BAA-1229 / DSM 21871 / SI85-9A1) - 9 TMS

9.B.102.3.5  YeeE homoogue of 357 aas and 9 TMSs
  Example: YeeE of Ruegeria pomeroyi (Silicibacter pomeroyi)
  Protein: Q5LPN1 - YeeE/YedE family protein - Ruegeria pomeroyi (strain ATCC 700808 / DSM 15171 / DSS-3) - 9 TMS

9.B.102.4.1  Rhodanese domain-containing protein (RCP) (647aas; The 6 N-terminal TMSs are distantly related to YeeE (TC#9.B.102.1.2))
  Example: RCP of Syntrophobacter fumaroxidans (A0LFK9) [Bacteria]
  Protein: A0LFK9 - Rhodanese domain protein - Syntrophobacter fumaroxidans (strain DSM 10017 / MPOB) - 5 TMS
  Pfam: PF04143, PF00581

9.B.102.4.2  YeeE homologue of 218 aas
  Example: YeeE homologue of Anaeromyxobacter dehalogenans [Proteobacteria]
  Protein: B8JE82 - Putative uncharacterized protein - Anaeromyxobacter dehalogenans (strain 2CP-1 / ATCC BAA-258) - 5 TMS

9.B.102.4.3  YeeE homologue of 185 aas
  Example: YeeE homologue of Geobacter sulfurreducens [Proteobacteria]
  Protein: Q74AP1 - YeeE/YedE family protein - Geobacter sulfurreducens (strain ATCC 51573 / DSM 12127 / PCA) - 5 TMS

9.B.102.4.4  YeeE-Rhodanese fusion protein of 419 aas
  Example: fusion protein of Opitutus terrae [Verrucomicrobia]
  Protein: B1ZSP7 - Rhodanese domain protein - Opitutus terrae (strain DSM 11246 / PB90-1) - 7 TMS

9.B.102.4.5  YeeE homologue of 175 aas and 5 TMSs
  Example: YeeE homologue of Sporomusa ovata [Firmicutes]
  Protein: T0IWR6 - Sulfur transport - Sporomusa ovata DSM 2662 - 5 TMS

9.B.102.5.1  Putative permease of 147 aas and 4 TMSs.
  Example: Putative permease of Thiomonas sp. 3As (D6CUL1) [Bacteria]
  Protein: D6CUL1 - Putative Permease of the major facilitator superfamily - Thiomonas sp. (strain 3As) - 4 TMS
  PMIDs: 20195515
  Pfam: PF04143

9.B.102.5.2  Putative permease subunit of 142 aas and 4 TMSs, PmpA. The N- and C-termni are predicted to be outside. It belongs to the Duf395/COG2391 family. Its structural gene, pmpA, is adjacent to pmpB (TC# 9.B.102.5.5) which encodes another small 4 TMS protein of opposite orientation in the membrane. These genes and pmpC, encoding a transporter of the TSUP family (2.A.102) that might function in sulfur or selenium metabolism (Lin et al. 2015), are localized in a gene cluster concerned with prodigiosin (red pigment (Darshan and Manonmani 2015)) production (Gristwood et al. 2011). Hence, PmpA/PmpB might export prodigiosin, but no direct evidence is available to support such a possibility. Prodigiosin is an aromatic compound that does not contain sulfur. Interestingly, The ability of pigmented strains of Serratia marcescens to grow on bread has led to a possible explanation for transubstantiation miracles, in which eucharistic bread is converted into the body of Christ. Such miracles led to Pope Urban IV to institut the feast of Corpus Christi in 1264. This followed celebration of a mass of Bolsena in 1263, led by a Bohemian priest who had doubts concerning transsubstantiation. During the Mass, the eucharist appeared to bleed, and each time the priest wiped away the blood, more would appear. This event is celebrated in a fresco in the Pontifical Palace in the Vatican City, painted by Raphael.
  Example: PmpA of Serratia sp. [Proteobacteria]
  Substrates: Undecylprodigiosin
  Protein: E7BBJ1 - DUF395-family membrane protein - Serratia sp. ATCC 39006 - 4 TMS

9.B.102.5.3  Uncharacterized protein of 378 aas and 9 TMSs. The N-terminal 4 TMSs match PmpA (TC# 9.B.102.5.2) while the C-terminal 4 TMSs match PmpB (TC# 9.B.102.5.5) as top hits. Only the central TMS does not show homology. Therefore, the N-terminus of this protein may have its N-terminus inside and its C-terminus outside. Further, this provides evidence that PmpA and PmpB are two parts of a single two subunit transporter. Prodigiosin, which is hypothesized to export prodigiosin in Serratia species, could be the function of this protein since Galdieria species are sensitive to prodigiosin. Thus it could be a prodigiosin efflux pump (Lee et al. 2017).
  Example: UP of Galdieria sulphuraria [Red algae]
  Substrates: Undecylprodigiosin
  Protein: Gasu_37870 (M2VZH1) - Uncharacterized protein - Galdieria sulphuraria (Red alga) - 9 TMS

9.B.102.5.4  Uncharacterized protein of 353 as and 9 TMSs. Similar to TC#9.B.102.5.3 (see the description of this protein).
  Example: UP of Galdieria sulphuraria [red algae]
  Protein: Gasu_29120 (M2Y1K0) - Uncharacterized protein - Galdieria sulphuraria (Red alga) - 9 TMS

9.B.102.5.5  4 TMS protein of 142 aas, PmpB. It has N- and C-termini predicted to be on the inside. The opposite orientation is observed for PmpA (TC# 9.B.102.5.2) which in encoded by a gene adjacent to the pmpB gene. These two proteins may comprise a single two subunit transporter. These two genes are adjacent to pmpC which encodes a member of the TSUP family of sulfur compound uptake permeases (Gristwood et al., 2011, Shlykov et al., 2012).
  Example: PmpB of Serratia sp. (E7BBJ2) [Proteobacteria]
  Protein: E7BBJ2 - DUF395-family membrane protein - Serratia sp. ATCC 39006 - 4 TMS

9.B.102.5.6  YeeE homologue of 137 aas
  Example: YeeE homologue of Psychroflexus torquis [Bacteroidetes]
  Protein: K4IG61 - Transmembrane protein involved in transport of sulfur-containing compounds - Psychroflexus torquis (strain ATCC 700755 / ACAM 623) - 4 TMS

9.B.102.5.7  YeeE homologue of 158 aas and 4 TMSs
  Example: YeeE homologue of Thiomonas intermedia (Thiobacillus intermedius) [Proteobacteria]
  Protein: D5X2W6 - Putative uncharacterized protein - Thiomonas intermedia (strain K12) - 4 TMS

9.B.102.5.8  YeeE homologue of 369 aas and 8 TMSs
  Example: YeeE homologue of Rhodosporidium toruloides (Yeast) (Rhodotorula gracilis) [Fungi]
  Protein: M7XSV4 - DUF395 domain protein - Rhodosporidium toruloides (strain NP11) (Yeast) - 8 TMS

9.B.102.7.10  
  Substrates: lysyl group